EC 3.2.1.161: beta-apiosyl-beta-glucosidase (BRENDA)
Reaction: 7-[beta-D-apiofuranosyl-(1->6)-beta-D-glucopyranosyloxy]isoflavonoid + H2O = a 7-hydroxyisoflavonoid + beta-D-apiofuranosyl-(1->6)-D-glucose
Class: Hydrolases > Glycosylases > Glycosidases, i.e. enzymes that hydrolyse O- and S-glycosyl compounds
Synonyms: Dnbglu2, FH, furcatin hydrolase, isoflavonoid 7-O-apiosylglucosidase, isoflavonoid 7-O-beta-apiosyl-glucoside beta-glucosidase, isoflavonoid-7-O-beta[D-apiofuranosyl-(1->6)-beta-D-glucoside] disaccharidase
MetaCyc pathways: biochanin A conjugates interconversion; daidzein conjugates interconversion; daidzin and daidzein degradation; dalpatein and dalnigrein biosynthesis; formononetin conjugates interconversion; furcatin degradation; genistein conjugates interconversion; tea aroma glycosidic precursor bioactivation

Hosel, W.; Barz, W. beta-Glucosidases from Cicer arietinum L. Purification and properties of isoflavone-7-O-glucoside-specific beta-glucosidases (1975), Eur. J. Biochem., 57, 607-616.
Organisms: Cicer arietinum
Natural substrates and products: biochanin A 7-O-[beta-D-apiofuranosyl-(1-6)-beta-D-glucopyranoside] + H2O => biochanin A + beta-D-apiofuranosyl-(1-6)-beta-D-glucopyranose
Substrates and products: (1E,3Z)-N-(2-carbamimidamidoethyl)-4-(pyridin-3-yl)buta-1,3-diene-1-sulfonamide + H2O -> ?; 2-methyl-4'-nitro-isoflavone 7-O-beta-D-glucopyranoside + H2O => 2-methyl-4'-nitro-isoflavone + beta-D-glucopyranose; 2-nitrophenyl beta-D-glucopyranoside + H2O => 2-nitrophenol + D-glucopyranose; 4-methylumbelliferyl beta-D-glucoside + H2O => 4-methylumbelliferol + beta-D-glucopyranose; 4-nitrophenyl beta-D-galactopyranoside + H2O => 4-nitrophenol + beta-D-galactopyranose; 4-nitrophenyl beta-D-glucopyranoside + H2O => 4-nitrophenol + D-glucopyranose; apigenin 7-O-beta-D-glucopyranoside + H2O => apigenin + beta-D-glucopyranose; biochanin A 7-O-beta-D-glucopyranoside + H2O => biochanin A + beta-D-glucopyranose; formononetin 7-O-beta-D-glucopyranoside + H2O -> formononetin + beta-D-glucopyranose
Inhibitors (-): 4-nitrophenol (1 mM, 25% inhibition); Ag+ (1 mM, 80% inhibition); D-glucono-1,5-lactone (1 mM, 50% inhibition); ethyleneglycol monomethyl ether (weak); glycerol (weak); Hg2+ (strong); no inhibition: glucose, PCMB, Cu2+
KM: 0.02 mM for biochanin A 7-O-beta-D-glucopyranoside; 0.03 mM for (1E,3Z)-N-(2-carbamimidamidoethyl)-4-(pyridin-3-yl)buta-1,3-diene-1-sulfonamide; 0.05 mM for apigenin 7-O-beta-D-glucopyranoside (isoenzyme R3, isoenzyme L1); 0.07 mM for 2-methyl-4'-nitro-isoflavone 7-O-beta-D-glucopyranoside (isoenzyme R3); 0.15 mM for biochanin A 7-O-[beta-D-apiofuranosyl-(1-6)-beta-D-glucopyranoside] (isoenzyme R3, isoenzyme L1); 0.17 mM for 4-methylumbelliferyl beta-D-glucoside (isoenzyme R3, isoenzyme L1); 0.2 mM for 4-methylumbelliferyl beta-D-glucoside (isoenzyme H1); 0.2 mM for biochanin A 7-O-[beta-D-apiofuranosyl-(1-6)-beta-D-glucopyranoside] (isoenzyme H1); 0.7 mM for 2-Nitrophenyl-beta-D-glucopyranoside (isoenzyme R3, isoenzyme L1); 1 mM for 2-Nitrophenyl-beta-D-glucopyranoside (isoenzyme H1); 1.5 mM for 4-nitrophenyl-beta-D-glucopyranoside (isoenzyme R3, isoenzyme L1); 2 mM for 4-nitrophenyl-beta-D-glucopyranoside (isoenzyme H1); 2 mM for 4-nitrophenyl-beta-D-galactopyranoside (isoenzyme R3, isoenzyme L1); 3 mM for 4-nitrophenyl-beta-D-galactopyranoside (isoenzyme H1)
Source tissue: hypocotyl; leaf; root
Post-translational modification: glycoprotein
Subunits: dimer (2 * 68000, SDS-PAGE)
Molecular weight: 68000 Da (2 * 68000, SDS-PAGE); 125000-135000 Da (gel filtration, sucrose density gradient centrifugation)
pH optimum: 4.5-5 (and a second optimum at pH 7-7.5); 7-7.5 (and a second optimum at pH 4.5-5)

Ahn, Y.O.; Mizutani, M.; Saino, H.; Sakata, K. Furcatin hydrolase from Viburnum furcatum Blume is a novel disaccharide-specific acuminosidase in glycosyl hydrolase family 1 (2004), J. Biol. Chem., 279, 23405-23414.
Organisms: Viburnum furcatum, Viburnum furcatum Blume
Protein: Q75W17 (Blume) [Viburnum furcatum, Viburnum furcatum Blume]
Substrates and products: 2-phenylethyl beta-primeveroside + H2O -> 2-phenylethanol + 6-O-beta-D-xylopyranosyl-beta-D-glucopyranose (14.7% of the activity with furcatin) [Viburnum furcatum, Viburnum furcatum Blume]; 4-nitrophenyl beta-D-glucopyranoside + H2O -> 4-nitrophenol + D-glucopyranose (3.33% of the activity with furcatin) [Viburnum furcatum, Viburnum furcatum Blume]; beta-allylphenyl-beta-D-glucopyranoside + H2O -> 4-allylphenol + beta-D-glucopyranose (43.3% of the activity with furcatin) [Viburnum furcatum, Viburnum furcatum Blume]; furcatin + H2O -> 4-allylphenol + beta-D-apiofuranosyl-(1-6)-beta-D-glucopyranose [Viburnum furcatum, Viburnum furcatum Blume]; p-nitrophenyl beta-gentiobioside + H2O -> 4-nitrophenol + beta-gentiobiose (4.11% of the activity with furcatin) [Viburnum furcatum, Viburnum furcatum Blume]; p-nitrophenyl beta-primeveroside + H2O -> 4-nitrophenol + 6-O-beta-D-xylopyranosyl-beta-D-glucopyranose (87.3% of the activity with furcatin) [Viburnum furcatum]; vicianin + H2O -> mandelonitrile + 6-O-alpha-L-arabinopyranosyl-beta-D-glucopyranose (4.99% of the activity with furcatin) [Viburnum furcatum]
KM: 2.2 mM for furcatin (pH 6.0, 37°C) [Viburnum furcatum]; 5.1 mM for p-nitrophenyl beta-primeveroside (pH 6.0, 37°C) [Viburnum furcatum]
Specific activity: 42.2 µmol/min/mg [Viburnum furcatum]
Localisation: chloroplast [Viburnum furcatum]
Source tissue: leaf [Viburnum furcatum]
pH optimum: 5 [Viburnum furcatum]
pH range: 4-10 (recombinant enzyme is active over the range) [Viburnum furcatum]
Temperature optimum: 40 °C [Viburnum furcatum]
Thermal stability: 50 °C (stable below) [Viburnum furcatum]
Cloning: expression in Escherichia coli [Viburnum furcatum]
Names used: furcatin hydrolase [Viburnum furcatum]; isoflavonoid 7-O-beta-apiosyl-glucoside beta-glucosidase [Viburnum furcatum]; isoflavonoid-7-O-beta[D-apiofuranosyl-(1->6)-beta-D-glucoside] disaccharidase [Viburnum furcatum]

Chuankhayan, P.; Hua, Y.; Svasti, J.; Sakdarat, S.; Sullivan, P.A.; Ketudat Cairns, J.R. Purification of an isoflavonoid 7-O-beta-apiosyl-glucoside beta-glycosidase and its substrates from Dalbergia nigrescens Kurz (2005), Phytochemistry, 66, 1880-1889.
Organisms: Dalbergia nigrescens
Natural substrates and products: daidzin + H2O => daidzein + beta-D-glucopyranose; dalcochinin-8'-O-beta-D-glucopyranoside + H2O => dalcochinin + beta-D-glucopyranose; dalpaniculin-7-O-[beta-D-apiofuranosyl-(1-6)-beta-D-glucopyranoside] + H2O => dalpaniculin + beta-D-apiofuranosyl-(1-6)-beta-D-glucopyranose; dalpatein-7-O-[beta-D-apiofuranosyl-(1-6)-beta-D-glucopyranoside] + H2O => dalpatein + beta-D-apiofuranosyl-(1-6)-beta-D-glucopyranose; genistin + H2O => genistein + beta-D-glucopyranose
Substrates and products: 4-nitrophenyl beta-D-fucoside + H2O => 4-nitrophenol + beta-D-fucose; 4-nitrophenyl beta-D-galactopyranoside + H2O => 4-nitrophenol + beta-D-galactopyranose; 4-nitrophenyl beta-D-glucopyranoside + H2O => 4-nitrophenol + D-glucopyranose; 4-nitrophenyl beta-D-mannopyranoside + H2O => 4-nitrophenol + beta-D-mannopyranose; 4-nitrophenyl beta-D-thioglucopyranoside + H2O => 4-nitrophenol + beta-D-thioglucopyranose; 4-nitrophenyl beta-D-xylopyranoside + H2O => 4-nitrophenol + beta-D-xylopyranose; 4-nitrophenyl-alpha-L-arabinopyranoside + H2O => 4-nitrophenol + alpha-L-arabinopyranose
Metals and ions: FeSO4, CaCl2, HgCl2, MnCl2, ZnSO4 have no effect on the activity
Inhibitors (-): EDTA has no effect on the activity
KM: 0.09 mM for genistin; 0.11 mM for daidzin; 0.5 mM for dalpatein-7-O-[beta-D-apiofuranosyl-(1-6)-beta-D-glucopyranoside]; 0.7 mM for dalpaniculin-7-O-[beta-D-apiofuranosyl-(1-6)-beta-D-glucopyranoside]; 1.8 mM for 4-nitrophenyl-beta-D-fucoside; 14.7 mM for 4-nitrophenyl-beta-D-glucopyranoside
kcat: 7 s-1 for 4-nitrophenyl-beta-D-fucoside; 10.4 s-1 for 4-nitrophenyl-beta-D-glucopyranoside; 334 s-1 for dalpaniculin-7-O-[beta-D-apiofuranosyl-(1-6)-beta-D-glucopyranoside]; 465 s-1 for dalpatein-7-O-[beta-D-apiofuranosyl-(1-6)-beta-D-glucopyranoside]; 480 s-1 for daidzin; 500 s-1 for genistin
Specific activity: 9.2 µmol/min/mg
Source tissue: seed
Subunits: tetramer (4 * 62000-63000, SDS-PAGE)
Molecular weight: 240000 Da (gel filtration)
pH optimum: 5-6
pH range: 3.5-6.5 (less than half-maximal activity above and below)
Temperature optimum: 65 °C
Purification: DEAE anion exchange chromatograpy, gel filtration

Daiyasu, H.; Saino, H.; Tomoto, H.; Mizutani, M.; Sakata, K.; Toh, H. Computational and experimental analyses of furcatin hydrolase for substrate specificity studies of disaccharide-specific glycosidases (2008), J. Biochem., 144, 467-475.
Organisms: Viburnum furcatum
Substrates and products: 4-allylphenyl beta-D-glucoside + H2O -> 4-allylphenol + beta-D-glucose (pAP beta-glucoside, 2 mM substrate, 37°C, 20 mM sodium citrate buffer, pH 5.0); p-allylphenyl 6-O-beta-D-apiofuranosyl-beta-D-glucopyranoside + H2O -> p-allylphenol + 6-O-beta-D-apiofuranosyl-beta-D-glucopyranoside (pAP furcatin, 2 mM substrate, 37°C, 20 mM sodium citrate buffer, pH 5.0; product: aglycon product acts as insect deterrent); p-nitrophenyl 6-O-beta-D-xylopyranosyl-beta-D-glucopyranoside + H2O -> p-nitrophenol + 6-O-beta-D-xylopyranosyl-beta-D-glucopyranose (pNP beta-primeveroside, 2 mM substrate, 37°C, 20 mM sodium citrate buffer, pH 5.0, measurement of kinetic parameters); p-nitrophenyl beta-D-glucoside + H2O -> p-nitrophenol + D-glucose (2 mM substrate, 37°C, 20 mM sodium citrate buffer, pH 5.0)
KM: 1.7 mM for p-nitrophenyl 6-O-beta-D-xylopyranosyl-beta-D-glucopyranoside (37°C, pH 5.0, A419W); 1.9 mM for p-nitrophenyl 6-O-beta-D-xylopyranosyl-beta-D-glucopyranoside (37°C, pH 5.0, A419V); 2-3 mM for p-nitrophenyl 6-O-beta-D-xylopyranosyl-beta-D-glucopyranoside (37°C, pH 5.0, S504W); 4 mM for p-nitrophenyl 6-O-beta-D-xylopyranosyl-beta-D-glucopyranoside (37°C, pH 5.0, wild-type); 7.5 mM for p-nitrophenyl 6-O-beta-D-xylopyranosyl-beta-D-glucopyranoside (37°C, pH 5.0, S504A)
kcat: 0.005 s-1 for p-nitrophenyl 6-O-beta-D-xylopyranosyl-beta-D-glucopyranoside (37°C, pH 5.0, S504W); 0.017 s-1 for p-nitrophenyl 6-O-beta-D-xylopyranosyl-beta-D-glucopyranoside (37°C, pH 5.0, A419W); 0.042 s-1 for p-nitrophenyl 6-O-beta-D-xylopyranosyl-beta-D-glucopyranoside (37°C, pH 5.0, A419V); 0.093 s-1 for p-nitrophenyl 6-O-beta-D-xylopyranosyl-beta-D-glucopyranoside (37°C, pH 5.0, S504A); 0.098 s-1 for p-nitrophenyl 6-O-beta-D-xylopyranosyl-beta-D-glucopyranoside (37°C, pH 5.0, wild-type)
Specific activity: 0.27 µmol/min/mg (wild-type enzyme with substrate furcatin, release of p-allylphenol)
Variants: A419V (furcatin: 40%, pNP beta-primeveroside: 78% and kcat/Km (min-1 * mM-1) = 1.3, pAP beta-glucoside: 56%, pNP beta-glucoside: 127% activity compared to wild-type); A419W (furcatin: 26%, pNP beta-primeveroside: 24% and kcat/Km (min-1 * mM-1) = 0.59, pAP beta-glucoside: 43%, pNP beta-glucoside: 39% activity compared to wild-type); E501A (furcatin: 0.1% activity compared to wild-type); E501D (furcatin: 0.2% activity compared to wild-type); E501L (furcatin: 0.1% activity compared to wild-type); E501Q (furcatin: 0.1% activity compared to wild-type); S504A (furcatin: 113%, pNP beta-primeveroside: 62% and kcat/Km (min-1 * mM-1) = 0.75, pAP beta-glucoside: 87%, pNP beta-glucoside: 87% activity compared to wild-type); S504W (furcatin: 1.4%, pNP beta-primeveroside: 1.3% and kcat/Km (min-1 * mM-1) = 0.013, pAP beta-glucoside: 20%, pNP beta-glucoside: 28% activity compared to wild-type)
Molecular weight: 88000 Da (SDS-PAGE of eluted fractions)
Cloning: Escherichia coli BL21 transformed with expression plasmid pGEX
Purification: purification of supernatant with glutathion-Sepharose column after centrifugation of cell lysate
Names used: FH; furcatin hydrolase (disaccharide-specific glycosidase)

Chuankhayan, P.; Rimlumduan, T.; Tantanuch, W.; Mothong, N.; Kongsaeree, P.T.; Metheenukul, P.; Svasti, J.; Jensen, O.N.; Cairns, J.R. Functional and structural differences between isoflavonoid beta-glycosidases from Dalbergia sp (2007), Arch. Biochem. Biophys., 468, 205-16.
Organisms: Dalbergia nigrescens
Protein: A3RF67
Natural substrates and products: dalnigrein 7-O-beta-D-apiofuranosyl-(1->6)-beta-D-glucopyranoside + H2O -> dalnigrein + beta-D-apiofuranosyl-(1->6)-D-glucose + H+; dalpatein 7-O-beta-D-apiofuranosyl-(1->6)-beta-D-glucopyranoside + H2O -> dalpatein + beta-D-apiofuranosyl-(1->6)-D-glucose + H+
KM: 3.8 mM for dalpatein 7-O-beta-D-apiofuranosyl-(1->6)-beta-D-glucopyranoside (pH 5.5, 30°C, recombinant Dnbglu2); 4 mM for dalnigrein 7-O-beta-D-apiofuranosyl-(1->6)-beta-D-glucopyranoside (pH 5.5, 30°C, recombinant Dnbglu2)
kcat: 20 s-1 for dalpatein 7-O-beta-D-apiofuranosyl-(1->6)-beta-D-glucopyranoside (pH 5.5, 30°C, recombinant Dnbglu2); 229 s-1 for dalnigrein 7-O-beta-D-apiofuranosyl-(1->6)-beta-D-glucopyranoside (pH 5.5, 30°C, recombinant Dnbglu2)
kcat/KM: 5.32 mM-1 s-1 for dalpatein 7-O-beta-D-apiofuranosyl-(1->6)-beta-D-glucopyranoside (pH 5.5, 30°C, recombinant Dnbglu2); 58.6 mM-1 s-1 for dalnigrein 7-O-beta-D-apiofuranosyl-(1->6)-beta-D-glucopyranoside (pH 5.5, 30°C, recombinant Dnbglu2)
Subunits: homotetramer
Molecular weight: 60510 Da (monomer, calculated from protein sequence); 240000 Da (native protein, gel filtration chromatography)
Cloning: expressed in Pichia pastoris
Names used: Dnbglu2; isoflavonoid 7-O-apiosylglucosidase